Organism: Homo sapiens

Regulation collected from pathway and interaction resources:
NFE2L2 (Nuclear factor erythroid 2-related factor 2) regulates transcription of [this gene product] [TransmiR; PMID 22581777]

Target: hsa-miR-592
Identifier: MIMAT0003260